MNXR110642: 1-hydroxymethylnaphthalene:NAD+ oxidoreductase

Reaction: NADH + H(+) + 1-naphthaldehyde = (1-naphthyl)methanol + NAD(+)
Mass and charge balanced.
Compounds:
- NADH (MNXM10; chebi:57945), C21H27N7O14P2, charge -2, SMILES NC(=O)C1=CN([C@@H]2O[C@H](COP(=O)([O-])OP(=O)([O-])OC[C@H]3O[C@@H](N4C=NC5=C4N=CN=C5N)[C@H](O)[C@@H]3O)[C@@H](O)[C@H]2O)C=CC1
- H(+) (MNXM1; mnx:PROTON), H, charge 1, SMILES [H+]
- 1-naphthaldehyde (MNXM6043; chebi:52367), C11H8O, charge 0, SMILES O=CC1=CC=CC2=CC=CC=C12
- (1-naphthyl)methanol (MNXM6494; chebi:38137), C11H10O, charge 0, SMILES OCC1=CC=CC2=CC=CC=C21
- NAD(+) (MNXM8; chebi:57540), C21H26N7O14P2, charge -1, SMILES NC(=O)C1=CC=C[N+]([C@@H]2O[C@H](COP(=O)([O-])OP(=O)([O-])OC[C@H]3O[C@@H](N4C=NC5=C4N=CN=C5N)[C@H](O)[C@@H]3O)[C@@H](O)[C@H]2O)=C1
EC numbers: 1.1.1.1 (alcohol dehydrogenase)

The same reaction in each source database:
- KEGG R06917 (1-hydroxymethylnaphthalene:NAD+ oxidoreductase): 1-Hydroxymethylnaphthalene + NAD+ <=> 1-Naphthaldehyde + NADH + H+
- ModelSEED rxn04726 (1-hydroxymethylnaphthalene:NAD+ oxidoreductase; R06917): NAD + 1-Naphthalenemethanol = NADH + H+ + 1-Naphthaldehyde
